Relations of Homo sapiens IFI6 in Comparative Toxicogenomics Database, through Pathway Commons
Pathway Commons computed the links between genes from records about chemicals. Many just mean that two genes share a chemical or a treatment in the cited papers.

IFI6 changes the state of PTK2 [PMID 15685448].
IFI6 has its expression controlled by IFNA1 [PMID 20370541]; IFNA13 [PMID 20370541]; NOG [PMID 27188386].
IFI6 is affected by (-)-epigallocatechin 3-gallate [PMID 32512070]; 17alpha-ethynylestradiol [PMID 18936297]; 17beta-estradiol [PMID 19619570, 21185374, 23373633, 31614463]; 2,2',4,4'-Tetrabromodiphenyl ether [PMID 23146750]; 2,3,7,8-tetrachlorodibenzodioxine [PMID 19619570, 20106945, 21632981]; 2-naphthylamine [PMID 18247414]; 5-aza-2'-deoxycytidine [PMID 23300844]; 5-fluorouracil [PMID 17039268]; 6alpha-methylprednisolone [PMID 19192274]; Arsenic Trioxide [PMID 15894607]; HC toxin [PMID 33770205]; Lactic Acid [PMID 30851411]; N(alpha)-methyl-L-tryptophan [PMID 31054353]; N,N,N',N'-tetrakis(2-pyridylmethyl)ethylenediamine [PMID 12756304]; N-nitrosodiethylamine [PMID 21527772]; Nicotine [PMID 18247414]; Resveratrol [PMID 26667767]; Selenium [PMID 19244175]; Vitamin E [PMID 19244175]; aflatoxin B1 [PMID 21641981]; all-trans-retinoic acid [PMID 15894607, 16054129, 16129123, 33167477]; amantadine [PMID 16756086]; aristolochic acid A [PMID 33212167]; atrazine [PMID 22378314]; azathioprine [PMID 19192274].
IFI6 is affected by benzene [PMID 19162166]; benzo[a]pyrene [PMID 18247414, 19152381, 27901495]; benzo[a]pyrene diol epoxide I [PMID 20382639]; beta-naphthoflavone [PMID 32858204]; bis(2-chloroethyl) sulfide [PMID 25102026]; bis(2-ethylhexyl) phthalate [PMID 31163220]; butan-1-ol [PMID 29432896]; butanal [PMID 26079696]; butyric acid [PMID 33770205]; calcitriol [PMID 26485663]; cannabidiol [PMID 27932991]; cisplatin [PMID 23300844, 27392435]; cyclosporin A [PMID 20106945, 25562108, 27989131]; dexamethasone [PMID 25047013]; dibutyl phthalate [PMID 37703926]; diclofenac [PMID 19192274]; dorsomorphin [PMID 27188386]; doxorubicin [PMID 29803840]; entinostat [PMID 27188386]; formaldehyde [PMID 28937961]; fulvestrant [PMID 16202921]; gefitinib [PMID 16685379]; hydrogen peroxide [PMID 34581912]; hydroquinone [PMID 31256213]; irinotecan [PMID 18927307].
IFI6 is affected by lipopolysaccharide [PMID 26667767]; methotrexate [PMID 19192274]; methylarsonous acid [PMID 22108045, 23876855]; methylmercury chloride [PMID 28001369]; nickel atom [PMID 24768652]; ochratoxin A [PMID 29098329]; paracetamol [PMID 22230336, 25704631]; perfluorooctanoic acid [PMID 37738295]; piroxicam [PMID 19192274]; prednisolone [PMID 19192274]; quercetin [PMID 21632981]; rotenone [PMID 33512557]; silver molecular entity [PMID 29703973]; sodium arsenite [PMID 23876855, 28589171]; sodium aurothiomalate [PMID 19192274]; succimer [PMID 26378955]; sunitinib [PMID 31533062]; tacedinaline [PMID 33770205]; tamoxifen [PMID 16202921, 19155303]; tebufenpyrad [PMID 33512557]; temozolomide [PMID 31758290]; testosterone enanthate [PMID 17440010]; thifluzamide [PMID 33512557]; thimerosal [PMID 27188386]; trichostatin A [PMID 24935251, 26272509, 27188386, 28542535].
IFI6 is affected by valproic acid [PMID 19949822, 23179753, 24383497, 25979313, 26272509, 27188386 and 2 more]; vorinostat [PMID 27188386]; zidovudine [PMID 20370541]; zinc sulfate [PMID 12756304]; zoledronic acid [PMID 24714768].